Organism: Homo sapiens

Steps (the source gives no order; links and order are inferred where one step's product is used by another), forming a cycle whose starting point here is arbitrary:

(1) Complex assembly
Inputs: RB/E2F-1
Outputs: E2F-1 (E2F1) + RB (RB1) {active}
Enzyme or catalyst: Cyclin E/CDK2
Where:
  RB/E2F-1 = complex of RB (RB1), E2F-1 (E2F1)
  Cyclin E/CDK2 = complex of Cyclin E (CCNE1), CDK2
Next: step 2

(2) Complex assembly
Inputs: E2F-1 (E2F1) + DP-1 (TFDP1)
Outputs: E2F-1/DP-1 [nucleus]
Where:
  E2F-1/DP-1 = complex of E2F-1 (E2F1), DP-1 (TFDP1)
Next: step 3

(3) Gene expression
Product: Cyclin E (CCNE1)
Positive regulators: E2F-1/DP-1 [nucleus]
Next: step 5, step 4

(4) Complex assembly
Inputs: Cyclin E (CCNE1) + CDK2
Outputs: Cyclin E/CDK2
Next: step 1

(5)
Inputs: Cyclin E (CCNE1)
Outputs: Cyclin E (CCNE1) {active}
Enzyme or catalyst: CDK2

Genes (9): CCNE1, CDC34, CDK2, CUL1, E2F1, FBXW7, RB1, SKP1, TFDP1

Pathway: cyclin e destruction pathway
BioCarta (as imported by the Pathway Interaction Database) fbw7pathway

Outcomes:
- protein ubiquitination: positive regulators: FBW7/SKP1/CUL1/CDC34